Angiotensinogens (cpd22372) in ModelSEED biochemistry

Synonyms: an angiotensinogen

MetaCyc Angiotensinogens

Consumed in:
- Angiotensinogens <=> Angiotensin I + Cleaved-Angiotensinogen (rxn18132, EC 3.4.23.15)
- H2O + Angiotensinogens <=> Angiotensin I + Cleaved-Angiotensinogen (rxn43177, EC 3.4.23.15)